Pyrrolomycin biosynthetic gene cluster (DoBISCUIT) (part 2 of 2)

Organism: Wenjunlia vitaminophila; strain ATCC 31673 (=NBRC 14294)

- pyr18 (Pyrlo_00180, EF140901 22254-24338, +): putative assimilatory nitrate reductase catalytic subunit. 5.1 general function; EC 1.7.99.4
  PMID 17158935: Cloning and characterization of the pyrrolomycin biosynthetic gene clusters from Actinosporangium vitaminophilum ATCC 31673 and Streptomyces sp. strain UC 11065. (Antimicrob Agents Chemother. , 2007) Curator's comment: pyrrolomycin biosynthetic gene clustersに関する文献。 pyr18(694 a.a.): assimilatory nitrate reductase, catalytic subunit pyr18自体の機能実験は行われていないが、相同性よりassimilatory nitrate reductase, catalytic subunitと予測している。pyr19と共にnitrateを還元し、その結果供給されるnitriteがnitrated pyrrolomycinの生合成に使われると推測されている。 Related Reference ACC Q9EYG2 PmId PMID 21424691: Identification and functional analysis of a nitrate assimilation operon nasACKBDEF from Amycolatopsis mediterranei U32. (Arch Microbiol. , 2011) Curator's comment: <Assimilatory nitrate reductase catalytic subunit(nasA), Amycolatopsis mediterranei, BLAST 4, id=66%> nasA null mutant, nasC null mutantでは、それぞれnitrateを唯一のN源とした培地で生育できないが、nitriteを唯一のN源とした場合は生育できること、また、nasA null mutantはnasACによって相補されることが示されており、nasA, nasC共にassimilatory nitrate reductaseに不可欠であることが示されている。
- pyr19 (Pyrlo_00190, EF140901 24575-25996, +): putative assimilatory nitrate reductase electron transfer subunit. 5.1 general function
  PMID 17158935: Cloning and characterization of the pyrrolomycin biosynthetic gene clusters from Actinosporangium vitaminophilum ATCC 31673 and Streptomyces sp. strain UC 11065. (Antimicrob Agents Chemother. , 2007) Curator's comment: pyrrolomycin biosynthetic gene clustersに関する文献。 pyr19(473 a.a.): assimilatory nitrate reductase, electron transfer subunit pyr19自体の機能実験は行われていないが、相同性よりassimilatory nitrate reductase, electron transfer subunitと予測している。pyr18と共にnitrateを還元し、その結果供給されるnitriteがnitrated pyrrolomycinの生合成に使われると推測されている。 Related Reference ACC Q9EYG1 PmId PMID 21424691: Identification and functional analysis of a nitrate assimilation operon nasACKBDEF from Amycolatopsis mediterranei U32. (Arch Microbiol. , 2011) Curator's comment: <Assimilatory nitrate reductase electron transfer subunit(nasC), Amycolatopsis mediterranei, BLAST 3, id=52%> nasA null mutant, nasC null mutantでは、それぞれnitrateを唯一のN源とした培地で生育できないが、nitriteを唯一のN源とした場合は生育できること、また、 nasA null mutantはnasACによって相補されることが示されており、nasA, nasC共にassimilatory nitrate reductaseに不可欠であることが示されている。
- pyr20 (Pyrlo_00200, EF140901 26400-27617, +): putative cytochrome P450. 3.3 modification reduction
  PMID 17158935: Cloning and characterization of the pyrrolomycin biosynthetic gene clusters from Actinosporangium vitaminophilum ATCC 31673 and Streptomyces sp. strain UC 11065. (Antimicrob Agents Chemother. , 2007) Curator's comment: pyrrolomycin biosynthetic gene clustersに関する文献。 pyr20(405 a.a.): cytochrome P450 pyr20自体の機能実験は行われていないが、相同性よりcytochrome P450の機能を持つと予測している。 aryl O-methyl基の酸化的環化を行い、dioxapyrrolomycinのmethylenedioxy基の生産に関与する可能性が記されている。 Related Reference ACC P33271 PmId PMID 1732208: Characterization of Saccharopolyspora erythraea cytochrome P-450 genes and enzymes, including 6-deoxyerythronolide B hydroxylase. (J Bacteriol. , 1992) Curator's comment: <Cytochrome P450 107B1, Saccharopolyspora erythraea, BLAST 65, id=40%> orf405に相当するentry. catalytically active cytochrome P-450 fractionより、majorなものとminorな種類の P-450 を精製し、各々の遺伝子orf405(major) とeryF(minor)の遺伝子をクローニングしている。また、各々の遺伝子をE. coliで発現させて活性を調べ、EryFは6-deoxyerythronolide B hydroxylase activityを持つのに対して、Orf405は6-deoxyerythronolide B hydroxylase activityを持たないこと、EryF, Orf405共に弱いながらも7-ethoxycoumarinのO-dealkylation活性を持つことが示されている。 ACC Q9KHJ7 NITE Enter_00180 PmId PMID 11137817: Cloning, sequencing and analysis of the enterocin biosynthesis gene cluster from the marine isolate 'Streptomyces maritimus': evidence for the derailment of an aromatic polyketide synthase. (Chem Biol. , 2000) PMID 17704772: Enzymatic total synthesis of enterocin polyketides. (Nat Chem Biol. , 2007) Curator's comment: Blast 43rd, id41%, 2e-65 Streptomyces 
- pyr21 (Pyrlo_00210, EF140901 27983-28297, +): putative monooxygenase. 3.3 modification reduction
  PMID 17158935: Cloning and characterization of the pyrrolomycin biosynthetic gene clusters from Actinosporangium vitaminophilum ATCC 31673 and Streptomyces sp. strain UC 11065. (Antimicrob Agents Chemother. , 2007) Curator's comment: pyrrolomycin biosynthetic gene clustersに関する文献。 pyr21(104 a.a.): monooxygenase pyr21自体の機能実験は行われていないが、相同性よりmonooxygenaseと予測している。 本ORFもしくはpyr2のどちらかが、pyrrolomycin骨格にnitro基を導入する機能を持つ可能性を記載している。 Related Reference ACC Q9L4Y0 NITE Ello_00080 PmId PMID 11325225: Cloning, sequencing, and heterologous expression of the elmGHIJ genes involved in the biosynthesis of the polyketide antibiotic elloramycin from Streptomyces olivaceus Tu2353. (J Nat Prod. , 2001) Curator's comment: <Tcm F1 monooxygenase(elmH), Streptomyces olivaceus, BLAST 19; id=41%> [Ello_00080]tetracenomycin F1 C-5 monooxygenase E. coliでelmHを過剰発現、ElmH精製、活性確認。 TcmF1→TcmD3へのoxidationをTLCで基質変換をみることにより確認。
- pyr22 (Pyrlo_00220, EF140901 29323-28625, -): putative methyltransferase. 3.2 modification methylation; EC 2.1.1.-
  PMID 17158935: Cloning and characterization of the pyrrolomycin biosynthetic gene clusters from Actinosporangium vitaminophilum ATCC 31673 and Streptomyces sp. strain UC 11065. (Antimicrob Agents Chemother. , 2007) Curator's comment: pyrrolomycin biosynthetic gene clustersに関する文献。 pyr22(232 a.a.): methyl transferase pyr22自体の機能実験は行われていないが、相同性よりmethyltransferaseの機能を持つと予測している。 aryl O-methyl groupの導入を担う可能性が記されている。 Family/Domain FD IPR013216 Curator's comment: [IPR013216] Methyltransferase type 11 (Domain) Function GO:0008168 methyltransferase activity
- pyr23 (Pyrlo_00230, EF140901 30675-29608, -): hypothetical protein. 5.4 hypothetical protein
  PMID 17158935: Cloning and characterization of the pyrrolomycin biosynthetic gene clusters from Actinosporangium vitaminophilum ATCC 31673 and Streptomyces sp. strain UC 11065. (Antimicrob Agents Chemother. , 2007) Curator's comment: pyrrolomycin biosynthetic gene clustersに関する文献。 pyr23(355 a.a.): membrane protein pyr23自体のpyrrolomycin生合成における機能の特定には至っておらず、membrane proteinとのみ推測している。
- pyr24 (Pyrlo_00240, EF140901 37588-30893, -): polyketide synthase. 1.1 PKS
  modules and substrates: 3 malonyl-CoA
  domain order (lower case is inactive): KS - AT - KR - ACP - R
  PMID 17158935: Cloning and characterization of the pyrrolomycin biosynthetic gene clusters from Actinosporangium vitaminophilum ATCC 31673 and Streptomyces sp. strain UC 11065. (Antimicrob Agents Chemother. , 2007) Curator's comment: pyrrolomycin biosynthetic gene clustersに関する文献。 pyr24(2,231 a.a.): polyketide synthase pyrrolomycinを合成するPKSをコードすると考えられている。
- pyr25 (Pyrlo_00250, EF140901 44094-37591, -): polyketide synthase. 1.1 PKS
  modules and substrates: 1 malonyl-CoA; not conserved HAFHS(H->Y); 2; KR
  domain order (lower case is inactive): KS - AT - ACP - KS - AT - ACP
  PMID 17158935: Cloning and characterization of the pyrrolomycin biosynthetic gene clusters from Actinosporangium vitaminophilum ATCC 31673 and Streptomyces sp. strain UC 11065. (Antimicrob Agents Chemother. , 2007) Curator's comment: pyrrolomycin biosynthetic gene clustersに関する文献。 pyr25(2,167 a.a.): polyketide synthase module 1 KS-AT-ACP module 2 KS-AT-KR-ACP pyrrolomycinを合成するPKSをコードすると考えられている。 module 2 のAT, KRの両domainは通常のconsensus motifsとは異なる。 KR domainではLys-Ser-Tyrのcatalytic triadのうちのLysが欠けている。
- pyr26 (Pyrlo_00260, EF140901 44146-45054, +): putative type II thioesterase. type II thioesterase; 1.4 Other
  PMID 17158935: Cloning and characterization of the pyrrolomycin biosynthetic gene clusters from Actinosporangium vitaminophilum ATCC 31673 and Streptomyces sp. strain UC 11065. (Antimicrob Agents Chemother. , 2007) Curator's comment: pyrrolomycin biosynthetic gene clustersに関する文献。 pyr26(302 a.a.): thioesterase pyr26自体の機能実験は行われていないが、相同性よりtype II thioesteraseと予測している。 Related Reference ACC Q9ZGI1 NITE Pikro_00070 PmId PMID 9770448: A gene cluster for macrolide antibiotic biosynthesis in Streptomyces venezuelae: architecture of metabolic diversity. (Proc Natl Acad Sci U S A. , 1998) PMID 10421766: Elucidating the mechanism of chain termination switching in the picromycin/methymycin polyketide synthase. (Chem Biol. , 1999) PMID 10676969: Alternative modular polyketide synthase expression controls macrolactone structure. (Nature. , 2000) PMID 10713461: Genetic architecture of the polyketide synthases for methymycin and pikromycin series macrolides. (Gene. , 2000) PMID 11223265: The Streptomyces venezuelae pikAV gene contains a transcription unit essential for expression of enzymes involved in glycosylation of narbonolide and 10-deoxymethynolide. (Gene. , 2001) PMID 12368286: Biochemical evidence for an editing role of thioesterase II in the biosynthesis of the polyketide pikromycin. (J Biol Chem. , 2002) Curator's comment: BLAST id39% Streptomyces venezuelae_pikAV Thioesterase II PikAV --- [PMID: 9770448](1998) 12員環骨格を持つMethymycin and Neomethymycinと、14員環骨格を持つNarbomycin and Pikromyci
- pyr27 (Pyrlo_00270, EF140901 45643-45020, -): putative TetR family transcriptional regulator. 4.1 transcriptional regulator
  PMID 17158935: Cloning and characterization of the pyrrolomycin biosynthetic gene clusters from Actinosporangium vitaminophilum ATCC 31673 and Streptomyces sp. strain UC 11065. (Antimicrob Agents Chemother. , 2007) Curator's comment: pyrrolomycin biosynthetic gene clustersに関する文献。 pyr27(207 a.a.): TetR family regulator pyr27自体の機能実験は行われていないが、相同性よりTetR family regulatorと予測している。 ただし、pyr27とpyr cluster制御との関連は不明。 Family/Domain FD IPR001647 Curator's comment: [IPR001647] Transcription regulator, TetR-like, DNA-binding, bacterial/archaeal (Domain) Function GO:0003677 DNA binding
- pyr28 (Pyrlo_00280, EF140901 45992-46264, +): putative peptidyl carrier protein. pyrrole ring moiety; 1.4 Other
  modules and substrates: 0
  domain order (lower case is inactive): PCP
  PMID 17158935: Cloning and characterization of the pyrrolomycin biosynthetic gene clusters from Actinosporangium vitaminophilum ATCC 31673 and Streptomyces sp. strain UC 11065. (Antimicrob Agents Chemother. , 2007) Curator's comment: pyrrolomycin biosynthetic gene clustersに関する文献。 pyr28(90 a.a.): proline carrier protein pyr28自体の機能実験は行われていないが、相同性よりproline carrier proteinと予測している。 Related Reference ACC Q9X3R0 NITE Pyolu_00030 PmId PMID 11880032: Conversion of L-proline to pyrrolyl-2-carboxyl-S-PCP during undecylprodigiosin and pyoluteorin biosynthesis. (Chem Biol. , 2002) Curator's comment: Blast 6th, id45%, 2e-13 Pseudomonas fluorescens_pltL PltL PltLをクローニング、E.coliで過剰発現。非特異的なB.subtilisのPPTaseであるSfpと共に発現するとholo-PCPが得られた。 holo-PCP(PltL)がPltFによってaminoacylateされることも確認。
- pyr29 (Pyrlo_00290, EF140901 46328-47671, +): putative FADH2-dependent L-pyrrolyl-PCP halogenase. dichlorination pyrrole ring moiety; 2.2 modification addition of starter unit
  PMID 17158935: Cloning and characterization of the pyrrolomycin biosynthetic gene clusters from Actinosporangium vitaminophilum ATCC 31673 and Streptomyces sp. strain UC 11065. (Antimicrob Agents Chemother. , 2007) Curator's comment: pyrrolomycin biosynthetic gene clustersに関する文献。 pyr29(447 a.a.): halogenase pyr29自体の機能実験は行われていないが、相同性よりhalogenaseと予測している。 通常のhalogenaseに存在する2つのmotifも保存されている。 Pyr29はPltAとの相同性より、pyrrolomycinの4,5-dichloropyrrole moietyを形成すると予想されている。 Related Reference ACC Q9X3R1 NITE Pyolu_00040 PmId PMID 10094695: Characterization of the pyoluteorin biosynthetic gene cluster of Pseudomonas fluorescens Pf-5. (J Bacteriol. , 1999) PMID 16162666: Dichlorination of a pyrrolyl-S-carrier protein by FADH2-dependent halogenase PltA during pyoluteorin biosynthesis. (Proc Natl Acad Sci U S A. , 2005) Curator's comment: Blast 4th, id66%, 1e-175 Pseudomonas fluorescens_pltA Putative halogenase --- [PMID: 10094695](1999) pyoluteorin生合成clusterの5'側 pltM-pltGについての論文 pltA: halogenase @pyrrole chlorination PltA, PltD, and PltMは、二次代謝産物をchlorinateするhalogenase enzymesの新しいクラスに属する。 (fig5では、PKSに取り込まれる前のstarter unit prolineがchlorinateされる経路も示されている。) NADH cofactor bindingに必要な構造を担うmotifをPltAとPltMは持っているが、PltDは持っていない。 pltMはRBSが見当たらず、上流pltRとoverlapもあることから、pltMとpltRは翻訳共役であると考えられる。 pltAを挿入不活化するとpyoluteorin産生されないので、PltAはpyoluteorin合成に必須。 --- [PMID: 16162666](2005) PltAとPltMについて検討した論文。 PltAはpyrrolyl-S-PltLのpyrrole環をdichlorinationを触媒するFADH2-dependent halogenaseである。 先にposition 5で、次にposition 4でchlorinati
- pyr30 (Pyrlo_00300, EF140901 48838-47945, -): putative phosphopantetheinyl transferase. 1.4 Other
  PMID 17158935: Cloning and characterization of the pyrrolomycin biosynthetic gene clusters from Actinosporangium vitaminophilum ATCC 31673 and Streptomyces sp. strain UC 11065. (Antimicrob Agents Chemother. , 2007) Curator's comment: pyrrolomycin biosynthetic gene clustersに関する文献。 pyr30(297 a.a.): PPTase pyr30自体の機能実験は行われていないが、相同性より4'-phosphopantetheinyl transferase (PPTase)と予測している。 Pyr30は、carrier proteinであるPyr28のapo formからholo formへの変換に関与している予測している。また、PKS(Pyr24, Pyr25)のACP domainとPyr10のACPのholo formへの変換にも関与しているかもしれない旨が記載されている。 Family/Domain FD IPR008278 Curator's comment: [IPR008278] 4'-phosphopantetheinyl transferase (Domain) Function GO:0000287 magnesium ion binding GO:0008897 holo-[acyl-carrier-protein] synthase activity
- pyr31 (Pyrlo_00310, EF140901 50828-49044, -): putative acyl-CoA dehydrogenase. 5.1 general function; EC 1.3.99.-
  PMID 17158935: Cloning and characterization of the pyrrolomycin biosynthetic gene clusters from Actinosporangium vitaminophilum ATCC 31673 and Streptomyces sp. strain UC 11065. (Antimicrob Agents Chemother. , 2007) Curator's comment: pyrrolomycin biosynthetic gene clustersに関する文献。 pyr31(355 a.a.): acyl CoA dehydrogenase pyr31自体のpyrrolomycin生合成における機能の特定には至っておらず、相同性よりacyl CoA dehydrogenaseとのみ推測している。 Related Reference ACC Q4H1D1 PmId Curator's comment: Blast id31% Actinoplanes friuliensis_lipB Acyl-CoA dehydrogenase lipB mutantではB.subtilisの生育阻止円がwildより小さかったので、friulimicin産生が減少したか、friulimicinが修飾されて生物活性が減ったと示唆された。 lipB mutant培養上清から得た産物 FR242のアシル基は特徴的なΔcis3二重結合を欠く、ということがGC and GC-MS spectraで示された。FR242の生物活性はfriulimicinより低かった。 lipBを発現したS. lividansでの脂肪酸パターンをGC-MSで測定し、controlと比較した。lipB発現株ではcontrolでは見られない2つのピークが現れ、不飽和結合のある脂肪酸が形成されることが実証された。 以上から、LipBタンパクはfriulimicinのアシル基でのΔcis3二重結合の導入に関与するacyl-CoA dehydrogenaseであるとされている。そのメカニズムは不明で、2つの経路を仮定している。
- Pyrlo_00320 (EF140901 51057-52499, +): putative homogentisate 1,2-dioxygenase. 5.1 general function; EC 1.13.11.5
  note: orf32
  PMID 17158935: Cloning and characterization of the pyrrolomycin biosynthetic gene clusters from Actinosporangium vitaminophilum ATCC 31673 and Streptomyces sp. strain UC 11065. (Antimicrob Agents Chemother. , 2007) Curator's comment: pyrrolomycin biosynthetic gene clustersに関する文献。 orf32(480 a.a.): homogentisate 1,2-dioxygenase orf32はpyrrolomycin biosynthesisとは関係無いであろうとの記載有り。 相同性よりhomogentisate 1,2-dioxygenaseと予測。 Related Reference ACC Q9X4F5 PmId PMID 10220173: Identification of a novel nutrient-deprivation-induced Sinorhizobium meliloti gene (hmgA) involved in the degradation of tyrosine. (Microbiology. , 1999) Curator's comment: <Homogentisate 1,2-dioxygenase(hmgA), Rhizobium meliloti, BLAST list 154; id=57%> hmgA挿入変異株についての解析を行い、その表現型がA. nidulansのhmgA変異株の表現型と似ていることより、真核生物におけるhmgAと同等の機能を持つとしている。
- Pyrlo_00330 (EF140901 52496-53248, +): putative GntR family transcriptional regulator. 4.1 transcriptional regulator
  note: orf33
  PMID 17158935: Cloning and characterization of the pyrrolomycin biosynthetic gene clusters from Actinosporangium vitaminophilum ATCC 31673 and Streptomyces sp. strain UC 11065. (Antimicrob Agents Chemother. , 2007) Curator's comment: pyrrolomycin biosynthetic gene clustersに関する文献。 orf33(250 a.a.): GntR family regulatorory protein orf33はpyrrolomycin biosynthesisとは関係無いであろうとの記載があるorf32よりも外側に位置しており、orf32同様にpyrrolomycin biosynthesisとは関係無いと予想されている模様。相同性よりGntR family regulatorory proteinと予測。 Family/Domain FD IPR000524 Curator's comment: [IPR000524] HTH transcriptional regulator, GntR (Domain) Function GO:0003700 sequence-specific DNA binding transcription factor activity
- Pyrlo_00340 (EF140901 53341-54492, +): putative acyl-CoA dehydrogenase. 5.1 general function; EC 1.3.99.-
  note: orf34
  PMID 17158935: Cloning and characterization of the pyrrolomycin biosynthetic gene clusters from Actinosporangium vitaminophilum ATCC 31673 and Streptomyces sp. strain UC 11065. (Antimicrob Agents Chemother. , 2007) Curator's comment: pyrrolomycin biosynthetic gene clustersに関する文献。 orf34(383 a.a.): acyl CoA dehydrogenase orf34はpyrrolomycin biosynthesisとは関係無いであろうとの記載があるorf32よりも外側に位置しており、orf32同様にpyrrolomycin biosynthesisとは関係無いと予想されている模様。相同性より acyl CoA dehydrogenaseと予測。 Related Reference ACC P28330 PmId PMID 8155643: Identification of the catalytic base in long chain acyl-CoA dehydrogenase. (Biochemistry. , 1994) Curator's comment: Blast 432nd, id41%, 4e-85 Human_ACADL Long-chain specific acyl-CoA dehydrogenase, mitochondrial(EC 1.3.99.13) mutationを入れた配列でクローニングし、酵素精製、活性を見ている。
- Pyrlo_00350 (EF140901 54492-55655, +): putative alpha-methylacyl-CoA racemase. 5.1 general function

PKS Type: PKS-NRPS hybrid
Starter Unit: L-proline
Chain Length: 3
Sugar Unit: none
Classification: Pyrrole Antibiotic
Activity: Antibacterial [A, B, C, D, E], Antifungal [A, B, D], Immunopotentiator [B], Toxic [C, D]
Composition: A: C4H2Cl2N2O2, B: C11H6Cl4N2O3, C: C11H5Cl4NO2, D: C11H4Cl5NO2, E: C10H5Cl3N2O3, J: C12H6Cl5NO2, Dioxa: C12H6Cl4N2O4, Pyrrolomycin

References
Cloning and characterization of the pyrrolomycin biosynthetic gene clusters from Actinosporangium vitaminophilum ATCC 31673 and Streptomyces sp. strain UC 11065. Zhang X, Parry RJ. Antimicrob Agents Chemother. 51 (2007) 946-57, PMID 17158935
Draft Genome Sequence of Streptomyces vitaminophilus ATCC 31673, a Producer of Pyrrolomycin Antibiotics, Some of Which Contain a Nitro Group. Mahan KM, Klingeman DM, Hettich RL, Parry RJ, Graham DE. Genome Announc. 4 (2016), PMID 26798098